sparfloxacin
Cavia porcellus, Comparative Toxicogenomics Database, MeSH C061363

Effects on cell and tissue processes:
- sparfloxacin results in increased negative regulation of heart rate, in Heart (PMID 25822712)
- sparfloxacin results in increased negative regulation of voltage-gated potassium channel activity involved in ventricular cardiac muscle cell action potential repolarization, in Heart (PMID 25822712)
